EC 1.7.1.1: nitrate reductase (NADH) (BRENDA) (part 6 of 7)

Post-translational modification:
- contains little or no carbohydrate; Chlorella vulgaris [Solomonson 1986a]
- contains no or little lipid; Chlorella vulgaris [Solomonson 1986a]
- phosphoprotein; Arabidopsis thaliana [Lambeck 2010]
- phosphoprotein (contains a serine phosphorylation site); Ricinus communis [Tsai 2003]

Variants:
- ammonia levels in the wild-type are decreased by about one-half by CO2 enrichment, whereas ammonia is unaffected by elevated CO2 in nar1 mutant leaves; Hordeum vulgare [Sicher 2008]
- expression of 541 residue amonio-terminal, molybdenum-containing domain in Escherichia coli either as His-tagged or GST-tagged fusion protein; Spinacia oleracea [Pollock 2002]
- expression of fragment A542-Y647 in Escherichia coli, production of enzyme heme domain evidenced by pink cells. Reconstitution of NADH:cytochrome c reductase activity in presence of recombinant form of spinach nitrate reductase flavin domain; Spinacia oleracea [Barber 2002]
- expression of the N-terminal fragment of NIA1, residues 1-627, i.e. NIA1-Mo-heme; Arabidopsis thaliana [Mohn 2019]
- expression of the N-terminal fragment of NIA2, residues 1-625, i.e. NIA2-Mo-heme; Arabidopsis thaliana [Mohn 2019]
- C17S (visible and CD spectra are very similar to that of the wild-type domain, thermal stability is slightly decreased compared to the wild-type domain); Spinacia oleracea [Trimboli 1996]
- C191A (enzyme is still produced, but it is inactive); Arabidopsis thaliana [Su 1997]
- C191S (enzyme is still produced, but it is inactive); Arabidopsis thaliana [Su 1997]
- C240A (decrease of diaphorase activity); Spinacia oleracea [Trimboli 1996]
- C240G (decrease of diaphorase activity); Spinacia oleracea [Trimboli 1996]
- C240S (decrease of diaphorase activity, thermal stability is slightly decreased compared to the wild-type domain, the oxidation reduction midpoint potential for the FAD/FADH2 couple is -219 mV compared to -268 mV in the wild-type domain); Spinacia oleracea [Trimboli 1996]
- C54S (visible and CD spectra are very similar to that of the wild-type domain, thermal stability is slightly decreased compared to the wild-type domain,the oxidation reduction midpoint potential for the FAD/FADH2 couple is -197 mV compared to -268 mV in the wild-type domain); Spinacia oleracea [Trimboli 1996]
- C62S (visible and CD spectra are very similar to that of the wild-type domain, thermal stability is decreased compared to the wild-type domain, the oxidation reduction midpoint potential for the FAD/FADH2 couple is -226 mV compared to -268 mV in the wild-type domain); Spinacia oleracea [Trimboli 1996]
- K714A (functional flavoprotein which retains FAD as the sole prosthetic group and exhibits spectroscopic properties comparable to that of the wild-type enzyme. Altered NADH:ferricyanide reductase activity with mutations affecting both turnover number and the Km-value for NADH. At pH 7.0 the turnover number decreases in the order wild-type, K741R, K741A, K741H, K741E, K741M, K741Q. Km-value for NADH increases in the same order); Spinacia oleracea [Barber 2001]
- K741E (functional flavoprotein which retains FAD as the sole prosthetic group and exhibits spectroscopic properties comparable to that of the wild-type enzyme. Altered NADH:ferricyanide reductase activity with mutations affecting both turnover number and the Km-value for NADH. At pH 7.0 the turnover number decreases in the order wild-type, K741R, K741A, K741H, K741E, K741M, K741Q. Km-value for NADH increases in the same order); Spinacia oleracea [Barber 2001]
- K741H (functional flavoprotein which retains FAD as the sole prosthetic group and exhibits spectroscopic properties comparable to that of the wild-type enzyme. Altered NADH:ferricyanide reductase activity with mutations affecting both turnover number and the Km-value for NADH. At pH 7.0 the turnover number decreases in the order wild-type, K741R, K741A, K741H, K741E, K741M, K741Q. Km-value for NADH increases in the same order); Spinacia oleracea [Barber 2001]
- K741M (functional flavoprotein which retains FAD as the sole prosthetic group and exhibits spectroscopic properties comparable to that of the wild-type enzyme. Altered NADH:ferricyanide reductase activity with mutations affecting both turnover number and the Km-value for NADH. At pH 7.0 the turnover number decreases in the order wild-type, K741R, K741A, K741H, K741E, K741M, K741Q. Km-value for NADH increases in the same order); Spinacia oleracea [Barber 2001]
- K741P (functional flavoprotein which retains FAD as the sole prosthetic group and exhibits spectroscopic properties comparable to that of the wild-type enzyme. Altered NADH:ferricyanide reductase activity with mutations affecting both turnover number and the Km-value for NADH. At pH 7.0 the turnover number decreases in the order wild-type, K741R, K741A, K741H, K741E, K741M, K741Q. Km-value for NADH increases in the same order); Spinacia oleracea [Barber 2001]
- K741Q (functional flavoprotein which retains FAD as the sole prosthetic group and exhibits spectroscopic properties comparable to that of the wild-type enzyme. Altered NADH:ferricyanide reductase activity with mutations affecting both turnover number and the Km-value for NADH. At pH 7.0 the turnover number decreases in the order wild-type, K741R, K741A, K741H, K741E, K741M, K741Q. Km-value for NADH increases in the same order); Spinacia oleracea [Barber 2001]
- K741R (functional flavoprotein which retains FAD as the sole prosthetic group and exhibits spectroscopic properties comparable to that of the wild-type enzyme. Altered NADH:ferricyanide reductase activity with mutations affecting both turnover number and the Km-value for NADH. At pH 7.0 the turnover number decreases in the order wild-type, K741R, K741A, K741H, K741E, K741M, K741Q. Km-value for NADH increases in the same order); Spinacia oleracea [Barber 2001]
- S266A (48% of the activity of wild-type enzyme); Arabidopsis thaliana [Su 1997]
- S521D (complete abolishment of inactivation in response to light/dark transition rendering enzyme in activated form. Upon high nitrate concentrations, transgenic plants accumulate nitrite in darkness and young leaves show chlorosis); Nicotiana plumbaginifolia [Lillo 2003]
- S521D (the protein is constitutively active under conditions where the wild type protein would be rapidly inactivated, such as in the dark); Nicotiana tabacum [Provan 2006]
- S534A (the mutant is not inhibited by 14-3-3 proteins); Arabidopsis thaliana [Lambeck 2010]

Subunits:
- FAD/NADH-binding domains exposed on the surface of the molecule, a protease-sensitive hinge region which connects the nitrate-reducing and NADH dehydrogenase moieties, the quarternary structure maintains via association sites on the heme/molybdenum domain; Chlorella vulgaris [Solomonson 1986b]
- alpha2beta2gamma2molybdenum-containing-component, 2 * 40000 Da FAD-containing alpha-subunit + 2 * 20000 Da cytochrome b557 beta subunit + 2 *gamma subunit which carries molybdenum-containing component of 1000 Da; Hordeum vulgare [Wray 1979]
- diaphorase activity is located in the small subunit; Rhodobacter capsulatus [Blasco 1997]
- native enzyme is composed of at least 3 subunits; Chlorella vulgaris [Solomonson 1975]
- two bands of 107000 Da and 99500 Da are detected by SDS-PAGE; Nicotiana plumbaginifolia [Moureaux 1989]
- x * 100000, SDS-PAGE; Glycine max [Kanayama 1999]
- x * 110000, SDS-PAGE; Skeletonema costatum [Gao 1993]
- x * 55000, SDS-PAGE, His-tagged domain, x * 85000, SDS-PAGE, GST-tagged domain; Spinacia oleracea [Pollock 2002]
- x * 90000, equilibrium sedimentation of enzyme dissociated in 6 M guanidine hydrochloride; Chlorella vulgaris [Giri 1979]
- x * 98000, SDS-PAGE; Chlorella vulgaris [Giri 1979]
- dimer (1 * 46000 + 1 * 95000, SDS-PAGE); Rhodobacter capsulatus [Blasco 1997]
- dimer (2 * 100000, SDS-PAGE); Hordeum vulgare, Neopyropia yezoensis [Kuo 1980, Nakamura 1993]
- dimer (2 * 103000, SDS-PAGE); Hordeum vulgare [Campbell 1983]
- dimer (2 * 110000, SDS-PAGE); Hordeum vulgare [Min Kuo 1982]
- dimer (2 * 110000-120000, SDS-PAGE); Spinacia oleracea [Nakagawa 1985]
- dimer (2 * 115000, SDS-PAGE); Cucurbita maxima [Redinbaugh 1985]
- hexamer (6 * 85000, SDS-PAGE); Emiliania huxleyi [Iwamoto 2003]
- homodimer; Agarophyton chilense [Chow 2013]
- homodimer (2 * 101000); Zea mays [Barbier 2005]
- homodimer (2 * 102000); Arabidopsis thaliana [Barbier 2005]
- homodimer (each monomer folds into five functional domains. Three of these domains are involved in the binding of cofactors: the N-terminal Moco domain, the central cytochrome b5 heme domain and the C-terminal FAD domain. The other two domains are a dimerization and an NAD(P)H-binding domain. For dimerization, heme and FAD domains are connected by protease-sensitive sequences termed hinge-I and -II); Chlamydomonas reinhardtii, Homo sapiens [Llamas 2017]
- tetramer (4 * 100000, at low protein concentration, the tetramer dissociates to a fully active dimer, each subunit in the tetramer or dimer can function independently, radiation inactivation analysis); Chlorella vulgaris [Solomonson 1986a]
- tetramer (4 * 110000, SDS-PAGE); Agarophyton tenuistipitatum [Lopes 2002]
- tetramer (4 * 90000, dihedral symmetry, SDS-PAGE); Chlorella vulgaris [Howard 1982]

Molecular weight:
- the C-terminal 268 residues corresponding to the flavin-containing domain, amplified and expressed in E. coli show a MW of 30000 Da by SDS-PAGE; Spinacia oleracea [Quinn 1996]
- 100000 Da (2 * 100000, SDS-PAGE); Hordeum vulgare, Neopyropia yezoensis [Kuo 1980, Nakamura 1993]
- 100000 Da (4 * 100000, at low protein concentration, the tetramer dissociates to a fully active dimer, each subunit in the tetramer or dimer can function independently, radiation inactivation analysis); Chlorella vulgaris [Solomonson 1986a]
- 100000 Da (x * 100000, SDS-PAGE); Glycine max [Kanayama 1999]
- 101000 Da (2 * 101000); Zea mays [Barbier 2005]
- 102000 Da (2 * 102000); Arabidopsis thaliana [Barbier 2005]
- 103000 Da (2 * 103000, SDS-PAGE); Hordeum vulgare [Campbell 1983]
- 110000 Da (2 * 110000, SDS-PAGE); Hordeum vulgare [Min Kuo 1982]
- 110000 Da (4 * 110000, SDS-PAGE); Agarophyton tenuistipitatum [Lopes 2002]
- 110000 Da (x * 110000, SDS-PAGE); Skeletonema costatum [Gao 1993]
- 115000 Da (2 * 115000, SDS-PAGE); Cucurbita maxima [Redinbaugh 1985]
- 144000 Da (non-denaturing pore gradient PAGE); Rhodobacter capsulatus [Blasco 1997]
- 147000 Da (gel filtration); Rhodobacter capsulatus [Blasco 1997]
- 180000 Da (4 active fractions with MW of 91000 Da, 362000 Da, 180000 Da and 720000 Da are detected, gel filtration); Bradyrhizobium sp. [Chamber-Perez 2002]
- 20000 Da (alpha2beta2gamma2molybdenum-containing-component, 2 * 40000 Da FAD-containing alpha-subunit + 2 * 20000 Da cytochrome b557 beta subunit + 2 *gamma subunit which carries molybdenum-containing component of 1000 Da); Hordeum vulgare [Wray 1979]
- 202000 Da; Zea mays [Barbier 2005]
- 202000 Da (sucrose density gradient centrifugation, gel filtration); Triticum aestivum [Jones 1985]
- 205000 Da (non-denaturing PAGE); Hordeum vulgare [Campbell 1983]
- 220000 Da (gel filtration); Neopyropia yezoensis [Nakamura 1993]
- 221000 Da (sucrose density gradient centrifugation, gel filtration); Hordeum vulgare [Kuo 1980]
- 225000 Da (disc gel electrophoresis); Hordeum vulgare [Oji 1985]
- 230000 Da (disc gel electrophoresis); Cucurbita maxima [Redinbaugh 1985]
- 270000 Da (gel filtration, sucrose density gradient centrifugation); Spinacia oleracea [Nakagawa 1985]
- 280000 Da (equilibrium sedimentation); Chlorella vulgaris [Giri 1979]
- 330000 Da (gel filtration); Glycine max [Jolly 1976]
- 356000 Da (sucrose density gradient centrifugation, gel filtration); Chlorella vulgaris [Solomonson 1975]
- 360000 Da (equilibrium sedimentation); Chlorella vulgaris [Howard 1982]
- 362000 Da (4 active fractions with MW of 91000 Da, 362000 Da, 180000 Da and 720000 Da are detected, gel filtration); Bradyrhizobium sp. [Chamber-Perez 2002]
- 375000 Da; Chlorella vulgaris [Solomonson 1986b]
- 40000 Da (alpha2beta2gamma2molybdenum-containing-component, 2 * 40000 Da FAD-containing alpha-subunit + 2 * 20000 Da cytochrome b557 beta subunit + 2 *gamma subunit which carries molybdenum-containing component of 1000 Da); Hordeum vulgare [Wray 1979]
- 440000 Da (gel filtration); Agarophyton tenuistipitatum [Lopes 2002]
- 46000 Da (1 * 46000 + 1 * 95000, SDS-PAGE); Rhodobacter capsulatus [Blasco 1997]
- 514000 Da (gel filtration); Emiliania huxleyi [Iwamoto 2003]
- 55000 Da (x * 55000, SDS-PAGE, His-tagged domain, x * 85000, SDS-PAGE, GST-tagged domain); Spinacia oleracea [Pollock 2002]
- 720000 Da (4 active fractions with MW of 91000 Da, 362000 Da, 180000 Da and 720000 Da are detected, gel filtration); Bradyrhizobium sp. [Chamber-Perez 2002]
- 85000 Da (6 * 85000, SDS-PAGE); Emiliania huxleyi [Iwamoto 2003]
- 85000 Da (x * 55000, SDS-PAGE, His-tagged domain, x * 85000, SDS-PAGE, GST-tagged domain); Spinacia oleracea [Pollock 2002]
- 90000 Da (4 * 90000, dihedral symmetry, SDS-PAGE); Chlorella vulgaris [Howard 1982]
- 90000 Da (x * 90000, equilibrium sedimentation of enzyme dissociated in 6 M guanidine hydrochloride); Chlorella vulgaris [Giri 1979]
- 91000 Da (4 active fractions with MW of 91000 Da, 362000 Da, 180000 Da and 720000 Da are detected, gel filtration); Bradyrhizobium sp. [Chamber-Perez 2002]
- 95000 Da (1 * 46000 + 1 * 95000, SDS-PAGE); Rhodobacter capsulatus [Blasco 1997]
- 98000 Da (x * 98000, SDS-PAGE); Chlorella vulgaris [Giri 1979]

pH optimum:
- 6.3; Cucurbita maxima [Redinbaugh 1983]
- 6.5; Glycine max, Spinacia oleracea [Streit 1985, Jolly 1976, Quinn 1996]
- 6.5 (NADH:ferricyanide reductase activity, NADH:dichlorophenolindophenol reductase activity and reduced methyl viologen:nitrate reductase activity); Spinacia oleracea [Barber 1990]
- 7; Spinacia oleracea, Arabidopsis thaliana [Maurino 1986, Mohn 2019]
- 7 (FMNH2-nitrate reductase activity); Neopyropia yezoensis [Nakamura 1993]
- 7 (NADH:nitrate reductase activity); Spinacia oleracea [Barber 1990]
- 7 (in vivo nitrate reduction); Glycine max [Maurino 1986]
- 7 (reaction with NADH and menadione); Cucurbita pepo [Smarrelli 1979]
- 7 (wild-type recombinant enzyme); Arabidopsis thaliana [Su 1997]
- 7.2 (assay at); Fusarium oxysporum [Fujii 2008]
- 7.3 (NADH:cytochrome c reductase activity); Spinacia oleracea, Chlorella vulgaris [Barber 1990, Kay 1986]
- 7.3-7.5; Glycine max [Kanayama 1999]
- 7.4; Skeletonema costatum [Gao 1993]
- 7.5; Hordeum vulgare, Zea mays, Cucurbita pepo, Thalassiosira pseudonana, Cucumis sativus [Kuo 1980, Campbell 1978, Smarrelli 1980, Oji 1985, Reda 2006]
- 7.5 (assay at); Hordeum vulgare [Sicher 2008]
- 7.5 (flavin hydroquinone:nitrate reductase activity); Spinacia oleracea [Barber 1990]
- 7.5 (in vivo nitrate reduction); Spinacia oleracea, Zea mays [Maurino 1986]
- 7.5 (reduced methyl viologen-nitrate reductase activity); Neopyropia yezoensis [Nakamura 1993]
- 7.9 (NADH:nitrate reductase activity); Chlorella vulgaris [Kay 1986]
- 8; Emiliania huxleyi [Iwamoto 2003]
- 8.3; Neopyropia yezoensis [Nakamura 1993]
- 8.5 (NADH-diaphorase activity); Rhodobacter capsulatus [Blasco 1997]
- 8.5 (NADH-ferricyanide reductase activity and NADH-cytochrome c reductase activity); Neopyropia yezoensis [Nakamura 1993]
- 9 (NADH-nitrate reductase activity); Rhodobacter capsulatus [Blasco 1997]
- 9.5 (methyl viologen-nitrate reductase activity); Rhodobacter capsulatus [Blasco 1997]

pH range:
- 5.5-6.5 (in MES buffer); Saccharomyces cerevisiae [Quan 2005]
- 6-8.5 (pH 6.0: about 35% of maximal activity, pH 8.5: about 45% of maximal activity); Glycine max [Kanayama 1999]
- 6.5-8 (in 0.05 mM MOPS buffer); Saccharomyces cerevisiae [Quan 2005]

Temperature optimum:
- 14 °C; Skeletonema costatum [Gao 1993]
- 15 °C (enzyme from cells grown at 5°C, 15°C or at 25°C); Skeletonema costatum [Gao 2000]
- 25 °C (assay at); Hordeum vulgare [Sicher 2008]
- 30 °C; Triticum aestivum, Zea mays, Cucurbita maxima [Datta 1983, Gao 2000]
- 30 °C (assay at); Fusarium oxysporum [Fujii 2008]

Temperature range:
- -10-40 °C (-10°C: 8% of maximal activity, 0°C: 23% of maximal activity, 40°C: 19% of maximal activity); Triticum aestivum [Datta 1983]

pH stability:
- activity determined at pH 6.0 was significantly lower than at pH 7.5; Cucumis sativus [Reda 2006]
- 6.5-8.5 (1 h, stable); Spinacia oleracea [De La Rosa 1977]
- 7.5 (0°C, half-life: 42 h); Hordeum vulgare [Oji 1985]
- 7.5 (highest stability, unstable below); Triticum aestivum [Sherrard 1979]

Thermal stability:
- pH 7.5, half-life: 42 h; Hordeum vulgare [Oji 1985]
- 10 °C (half-life: 94 min); Triticum aestivum [Sherrard 1979]
- 25 °C (20 min, in absence of FAD, stable); Spinacia oleracea [De La Rosa 1977]
- 25 °C (half-life is 28 min, half-life in presence of GAD: 70 min); Triticum aestivum [Sherrard 1979]
- 30 °C (30-50% (NH4)2SO4, 150 mM potassium phosphate buffer, pH 7.5, 0.01 mM FAD, 1 mM dithiothreitol, half-life: 36.8 min); Triticum aestivum [Jones 1985]
- 30 °C (transition temperature); Triticum aestivum [Sherrard 1979]
- 40 °C (40 min, 50% loss of nitrate reductase activity, slight increase of bromphenol blue activity); Cucurbita sp. [Campbell 1986]
- 40 °C (t1/2: 1 min); Triticum aestivum [Sherrard 1979]

Stability:
- 0.03% SDS produces almost complete inactivation of NADH-diaphorase and NADH-nitrate reductase, while FNH2-nitrate reductase retains 60% of the original activity, FAD has no protecting effect; Spinacia oleracea [De La Rosa 1977]
- 1 M guanidine hydrochloride, in presence of FAD, 80% inactivation of FNH2-nitrate reductase activity and NADH-nitrate reductase activity, NADH-diaphorase activity is unaffected; Spinacia oleracea [De La Rosa 1977]
- 4 M urea, in presence of FAD, inactivation of FMNH2-nitrate reductase and NADH-nitrate reductase activity, only a slight effect on the NADH-diaphorase activity; Spinacia oleracea [De La Rosa 1977]
- dilution of a crude extract leads to increasing lability, much more stable in presence of both NADH and nitrate; Gossypium hirsutum [Tischler 1978]
- enzyme in the crude extract is stable for several days at 0°C and for several months at -80°C; Zea mays [Nakagawa 1984]
- FAD protects from heat inactivation at 45°C; [Chlorella] fusca [Zumft 1970]
- FAD stabilizes at 25°C, at 10°C FAD has no effect on stability; Triticum aestivum [Sherrard 1979]
- imposition of water stress or artificial extension of the dark period leads to significant reduction of nitrate reductase activity, but does not change in vitro nitrate reductase stability; Gossypium hirsutum [Tischler 1978]
- inactivation by corn root proteinase, comparison of hydrolysis products; Zea mays, Chlorella vulgaris [Poulle 1987]
- incubation of the native enzyme with either trypsin, Staphylococcus aureus V8 protease, or a natural inactivator protease from corn results in loss of NADH:nitrate reductase and NADH:cytochrome c reductase activity, but no loss of methyl viologen:nitrate reductase activity; Chlorella vulgaris [Solomonson 1986b]
- leupeptin inhibits degradation of NADH-nitrate reductase by thiol-dependent acid endoproteinase in primary leaf extract; Hordeum vulgare [Wray 1981]
- preincubation with NADH stabilizes activity at 0°C and at 25°C; Triticum aestivum, Zea mays [Datta 1983]
- presence of casein in phosphate buffer improves stability at 0°C but not at 30°C; Hordeum vulgare [Kuo 1982]
- stabilized at 0°C and at 30°C by buffer containing 0.25 M Tris-HCl, pH 8.5, 3 mM DTT, 0.005 mM FAD, 0.001 mM sodium molybdate and 1 mM EDTA; Hordeum vulgare [Kuo 1982]
- stabilized in vitro by addition of chymostatin to extraction buffer; Zea mays [Long 1990]
- the decay rate of nitrate reductase activity in crude extracts is due to spontaneous dissociation of the enzyme and to the effects of two decay factors, one present in the 0-30% and the other in the 50-70% saturated (NH4)2SO4 fraction of the crude extract; Triticum aestivum [Jones 1985]
- the enzyme is very susceptible to inactivation by maize root proteinase and trypsin; Zea mays [Batt 1983]

References:
[Streit 1985] Streit, L.; Nelson, R.S.; Harper, J.E. Nitrate reductases from wild-type and nr1-mutant soybean (Glycine max L. merr.) leaves (1985), Plant Physiol., 78, 80-84.
[Min Kuo 1982] Min Kuo, T.; Somers, D.A.; Kleinhofs, A.; Warner, R.L. NADH-nitrate reductase in barley leaves. Identification and amino acid composition of subunit protein (1982), Biochim. Biophys. Acta, 708, 75-81.
[Howard 1982] Howard, W.D.; Solomonson, L.P. Quaternary structure of assimilatory NADH:nitrate reductase from Chlorella (1982), J. Biol. Chem., 257, 10243-10250.
[Kuo 1980] Kuo, T.; Kleinhofs, A.; Warner, R.L. Purification and partial characterization of nitrate reductase from barley leaves (1980), Plant Sci. Lett., 17, 371-381.
[Wray 1979] Wray, J.L.; Small, I.S.; Brown, J. A model for the subunit composition of higher-plant NADH-nitrate reductase (1979), Biochem. Soc. Trans., 7, 739-741.
[Giri 1979] Giri, L.; Ramadoss, C.S. Physical studies on assimilatory nitrate reductase from Chlorella vulgaris (1979), J. Biol. Chem., 254, 11703-11712.
[Smarrelli 1979] Smarrelli, J.; Campbell, W.H. NADH dehydrogenase activity of higher plant nitrate reductase (NADH) (1979), Plant Sci. Lett., 16, 139-147.
[Sherrard 1979] Sherrard, J.H.; Dalling, M.J. In vitro stability of nitrate reductase from wheat leaves (1979), Plant Physiol., 63, 346-353.
[Campbell 1978] Campbell, W.H.; Smarrelli, J. Purification and kinetics of higher plant NADH:nitrate reductase (1978), Plant Physiol., 61, 611-616.
[Solomonson 1975] Solomonson, L.P.; Lorimer, G.H.; Hall, R.L.; Borchers, R.; Bailey, J.L. Reduced nicotinamide adenine dinucleotide-nitrate reductase of Chlorella vulgaris. Purification, prosthetic groups, and molecular properties (1975), J. Biol. Chem., 250, 4120-4127.
[Redinbaugh 1983] Redinbaugh, M.G.; Campbell, W.H. Reduction of ferric citrate catalyzed by NADH:nitrate reductase (1983), Biochem. Biophys. Res. Commun., 114, 1182-1188.
[Datta 1983] Datta, N.; Rao, L.V.M.; Guha-Mukherjee, S.; Sopory, S.K. Activation and stabilization of nitrate reductase by NADH in wheat and maize (1983), Phytochemistry, 22, 821-824.
[Solomonson 1986a] Solomonson, L.P.; McCreery, M.J. Radiation inactivation of assimilatory NADH:nitrate reductase from Chlorella. Catalytic and physical sizes of functional units (1986), J. Biol. Chem., 261, 806-810.
[Smarrelli 1980] Smarrelli, J.; Campbell, W.H. Activation of Thalassiosira pseudonana NADH: nitrate reductase (1980), Phytochemistry, 19, 1601-1605.
[Jones 1985] Jones, P.W.; Mhuimhneachain, M.N. The activity and stability of wheat nitrate reductase in vitro (1985), Phytochemistry, 24, 385-392.
[Long 1990] Long, D.M.; Oaks, A. Stabilization of nitrate reductase in maize roots by chymostatin (1990), Plant Physiol., 93, 846-850.
[Barber 1990] Barber, M.J.; Notton, B.A. Spinach nitrate reductase (1990), Plant Physiol., 93, 537-540.
[Kay 1986] Kay, C.J.; Barber, M.J. Assimilatory nitrate reductase from Chlorella. Effect of ionic strength and pH on catalytic activity (1986), J. Biol. Chem., 261, 14125-14129.
[Campbell 1986] Campbell, W.H. Properties of bromophenol blue as an electron donor for higher plant NADH:nitrate reductase (1986), Plant Physiol., 82, 729-732.
[Batt 1983] Batt, R.G.; Wallace, W. A comparison of the effect of trypsin and a maize root proteinase on nitrate reductase and other enzymes from maize (1983), Biochim. Biophys. Acta, 744, 205-211.
[Poulle 1987] Poulle, M.; Oaks, A.; Bzonek, P.; Goodfellow, V.J.; Solomonson, L.P. Characterization of nitrate reductases from corn leaves (Zea mays cv W64AxW182E) and Chlorella vulgaris (1987), Plant Physiol., 85, 375-378.
[De La Rosa 1977] De La Rosa, F.F.; Castillo, F.; Palacian, E. Effects of denaturing agents on spinach nitrate reductase (1977), Phytochemistry, 16, 875-879.
[Wray 1981] Wray, J.L.; Kirk, D.W. Inhibition of NADH-nitrate reductase degradation in barley leaf extracts by leupeptin (1981), Plant Sci. Lett., 23, 207-213.
[Maurino 1986] Maurino, S.G.; Echevarria, C.; Mejias, J.A.; Vargas, M.A.; Maldonado, J.M. Properties of the in vivo nitrate reductase assay in maize, soybean, and spinach leaves (1986), J. Plant Physiol., 124, 123-130.
[Kuo 1982] Kuo, T.M.; Warner, R.L.; Kleinhofs, A. In vitro stability of nitrate reductase from barley leaves (1982), Phytochemistry, 21, 531-533.
[Zumft 1970] Zumft, W.G.; Aparicio, P.J.; Paneque, A.; Losada, M. Structural and functional role of FAD in the NADH-nitrate reducing system from Chlorella (1970), FEBS Lett., 9, 157-160.
[Gao 2000] Gao, Y.; Smith, G.J.; Alberte, R.S. Temperature dependence of nitrate reductase activity in marine phytoplankton: Biochemical analysis and ecological implications (2000), J. Phycol., 36, 304-313.
[Solomonson 1986b] Solomonson, L.P.; Barber, M.J.; Robbins, A.P.; Oaks, A. Functional domains of assimilatory NADH:nitrate reductase from Chlorella (1986), J. Biol. Chem., 261, 11290-11294.
[Nakagawa 1984] Nakagawa, H.; Poulle, M.; Oaks, A. Characterization of nitrate reductase from corn leaves (Zea mays cv W64A * W182E) (1984), Plant Physiol., 75, 285-289.
[Campbell 1983] Campbell, J.M.; Wray, J.L. Purification of barley nitrate reductase and demonstration of nicked subunits (1983), Phytochemistry, 22, 2375-2382.
[Nakagawa 1985] Nakagawa, H.; Yonemura, Y.; Yamamoto, H.; Sato, T.; Ogura, N.; Sato, R. Spinach nitrate reductase. Purification, molecular weight, and subunit composition (1985), Plant Physiol., 77, 124-128.
[Redinbaugh 1985] Redinbaugh, M.G.; Campbell, W.H. Quaternary structure and composition of squash NADH:nitrate reductase (1985), J. Biol. Chem., 260, 3380-3385.
[Oji 1985] Oji, Y.; Mamano, T.; Ryoma, Y.; Miki, Y.; Okamoto, S. Purification and characterization of NADH-nitrate reductase from leaves of 2-row barley, and its activity as affected by some metabolites (1985), J. Plant Physiol., 119, 247-256.
[Moureaux 1989] Moureaux, T.; Leydecker, M.T.; Meyer, C. Purification of nitrate reductase from Nicotiana plumbaginifolia by affinity chromatography using 5AMP-sepharose and monoclonal antibodies (1989), Eur. J. Biochem., 179, 617-620.
[Chamber-Perez 2002] Chamber-Perez, M.A.; Camacho, M.; Burgos R.de C.A.; Mercedes-Lucas, M.; Fernandez-Pascual, M.; Manclus, J.J.; Rosario de Felipe, M. Nitrate reductase isozymes in Bradyrhizobium sp. (Lupinus) bacteroids: localisation, biochemical and kinetic characteristics (2002), J. Plant Physiol., 159, 525-533.
[Jolly 1976] Jolly, S.O.; Campbell, W.; Tolbert, N.E. NADPH- and NADH-nitrate reductases from soybean leaves (1976), Arch. Biochem. Biophys., 174, 431-439.
[Tischler 1978] Tischler, C.R.; Purvis, A.C.; Jordan, W.R. Factors involved in in vitro stabilization of nitrate reductase from cotton (Gossypium ghirsutum L.) cotyledons (1978), Plant Physiol., 61, 714-717.
[Blasco 1997] Blasco, R.; Castillo, F.; Martinez-Luque, M. The assimilatory nitrate reductase from the phototrophic bacterium, Rhodobacter capsulatus E1F1, is a flavoprotein (1997), FEBS Lett., 414, 45-49.
[Trimboli 1996] Trimboli, A.J.; Quinn, G.B.; Smith, E.T.; Barber, M.J. Thiol modification and site directed mutagenesis of the flavin domain of spinach NADH:nitrate reductase (1996), Arch. Biochem. Biophys., 331, 117-126.
[Quinn 1996] Quinn, G.B.; Trimboli, A.J.; Prosser, I.M.; Barber, M.J. Spectroscopic and kinetic properties of a recombinant form of the flavin domain of spinach NADH:nitrate reductase (1996), Arch. Biochem. Biophys., 327, 151-160.
[Barber 2001] Barber, M.J.; Desai, S.K.; Marohnic, C.C. Assimilatory nitrate reductase: lysine 741 participates in pyridine nucleotide binding via charge complementarity (2001), Arch. Biochem. Biophys., 394, 99-110.
[Kanayama 1999] Kanayama, Y.; Kimura, K.; Nakamura, Y.; Ike, T. Purification and characterization of nitrate reductase from nodule cytosol of soybean plants (1999), Physiol. Plant., 105, 396-401.
[Nakamura 1993] Nakamura, Y.; Ikawa, T. Purification and properties of NADH: nitrate reductase from the red alga Porphyra yezoensis (1993), Plant Cell Physiol., 34, 1239-1249.
[Lopes 2002] Lopes, P.F.; Oliveira, M.d.C.; Colepicolo, P. Characterization and daily variation of nitrate reductase in Gracilaria tenuistipitata (Rhodophyta) (2002), Biochem. Biophys. Res. Commun., 295, 50-54.
[Su 1997] Su, W.; Mertens, J.A.; Kanamaru, K.; Campbell, W.H.; Crawford, N.M. Analysis of wild-type and mutant plant nitrate reductase expressed in the methylotrophic yeast Pichia pastoris (1997), Plant Physiol., 115, 1135-1143.
[Gao 1993] Gao, Y.; Smith, G.J.; Albert, R.S. Nitrate reductase from the marine diatom Skeletonema costatum. Biochemical and immunological characterization (1993), Plant Physiol., 103, 1437-1445.
[Barber 2002] Barber, M.J.; Desai, S.K.; Marohnic, C.C.; Hernandez, H.H.; Pollock, V.V. Synthesis and bacterial expression of a gene encoding the heme domain of assimilatory nitrate reductase (2002), Arch. Biochem. Biophys., 402, 38-50.
[Pollock 2002] Pollock, V.V.; Conover, R.C.; Johnson, M.K.; Barber, M.J. Bacterial expression of the molybdenum domain of assimilatory nitrate reductase: production of both the functional molybdenum-containing domain and the nonfunctional tungsten analog (2002), Arch. Biochem. Biophys., 403, 237-248.
[Iwamoto 2003] Iwamoto, K.; Shiraiwa, Y. Characterization of NADH: nitrate reductase from the coccolithophorid Emiliania huxleyi (Lohman) Hay & Mohler (Haptophyceae) (2003), Mar. Biotechnol., 5, 20-26.
[Lillo 2003] Lillo, C.; Lea, U.S.; Leydecker, M.T.; Meyer, C. Mutation of the regulatory phosphorylation site of tobacco nitrate reductase results in constitutive activation of the enzyme in vivo and nitrite accumulation (2003), Plant J., 35, 566-573.
[Tsai 2003] Tsai, C.B.; Kaiser, W.M.; Kaldenhoff, R. Molecular cloning and characterization of nitrate reductase from Ricinus communis L. heterologously expressed in Pichia pastoris (2003), Planta, 217, 962-970.
[Quan 2005] Quan, D.; Shim, J.H.; Kim, J.D.; Park, H.S.; Cha, G.S.; Nam, H. Electrochemical determination of nitrate with nitrate reductase-immobilized electrodes under ambient air (2005), Anal. Chem., 77, 4467-4473.
[Reda 2006] Reda, M.; Klobus, G. Modifications of the activity of nitrate reductase from cucumber roots (2006), Biol. Plant., 50, 42-47.
[Barbier 2005] Barbier, G.G.; Campbell, W.H. Viscosity effects on eukaryotic nitrate reductase activity (2005), J. Biol. Chem., 280, 26049-26054.
[Provan 2006] Provan, F.; Haavik, J.; Lillo, C. The regulatory phosphorylated serine in full-length nitrate reductase is necessary for optimal binding to a 14-3-3 protein (2006), Plant Sci., 170, 394-398.
[Fujii 2008] Fujii, T.; Takaya, N. Denitrification by the fungus Fusarium oxysporum involves NADH-nitrate reductase (2008), Biosci. Biotechnol. Biochem., 72, 412-420.
[Sicher 2008] Sicher, R.C.; Bunce, J.A. Growth, photosynthesis, nitrogen partitioning and responses to CO(2) enrichment in a barley mutant lacking NADH-dependent nitrate reductase activity (2008), Physiol. Plant., 134, 31-40.
[Lambeck 2010] Lambeck, I.; Chi, J.C.; Krizowski, S.; Mueller, S.; Mehlmer, N.; Teige, M.; Fischer, K.; Schwarz, G. Kinetic analysis of 14-3-3-inhibited Arabidopsis thaliana nitrate reductase (2010), Biochemistry, 49, 8177-8186.
[Llamas 2017] Llamas, A.; Chamizo-Ampudia, A.; Tejada-Jimenez, M.; Galvan, A.; Fernandez, E. The molybdenum cofactor enzyme mARC moonlighting or promiscuous enzyme? (2017), Biofactors, 43, 486-494 .
[Chow 2013] Chow, F.; Pedersen, M.; Oliveira, M. Modulation of nitrate reductase activity by photosynthetic electron transport chain and nitric oxide balance in the red macroalga Gracilaria chilensis (Gracilariales, Rhodophyta) (2013), J. Appl. Phycol., 25, 1847-1853 .
[Mohn 2019] Mohn, M.A.; Thaqi, B.; Fischer-Schrader, K. Isoform-specific NO synthesis by Arabidopsis thaliana nitrate reductase (2019), Plants (Basel), 8, 67 .